Candidate Homo sapiens genes, from OCR of the figure and alias matching: MYF5, APC, CTNNB1, SMAD2, CS
Candidate Mus musculus genes, from OCR of the figure and alias matching: Myf5, Wnt4, Apc, Ctnnb1, Smad2, Cs

Caption: Mechanism of sclerostin as inhibitor of Wnt4 signaling in muscle via Wnt/β-catenin signaling pathway and Wnt4’s effect to myostatin.,,,,,) (Left and center) Wnt4 bone and muscle crosstalk occurs via the Wnt/β-catenin signaling pathway, which inhibit by sclerostin. Wnt4 overexpression increased Myf5 expression, which is necessary for myogenesis. (Right) Myostatin is also thought to be involved in the Wnt4 pathway. Wnt4 induces myogenesis by inhibiting myostatin thus preventing muscle wasting and cachexia. Myf5, myogenic factor 5; LRP, lipoprotein receptor-related protein; GSK3, glycogen synthase kinase 3; APC, adenomatous polyposis coli; Dsh, disheveled; TCF/LEF, T-cell factor/lymphoid enhancer factor.
Paper: Importance of Sclerostin as Bone-Muscle Mediator Crosstalk. I Gusti Putu Suka Aryana, et al. Ann Geriatr Med Res. 2022 Jun;26(2):72-82. PMC9271392, F6
Pathway figure: Importance of Sclerostin as Bone-Muscle Mediator Crosstalk
